elvitegravir
Homo sapiens, Comparative Toxicogenomics Database, MeSH C509700

Effects on cell and tissue processes:
- elvitegravir affects carnitine transmembrane transport, in Placenta, Cell Line, Tumor (PMID 30735677)
- elvitegravir affects carnitine transmembrane transport, in Placenta, Microvilli, Cell Membrane (PMID 30735677)
- [elvitegravir affects carnitine transmembrane transport] which results in decreased import of Carnitine, in Placenta, Cell Line, Tumor (PMID 30735677)
- [elvitegravir affects carnitine transmembrane transport] which results in decreased import of Carnitine, in Placenta, Microvilli, Cell Membrane (PMID 30735677)
